JMY (junction mediating and regulatory protein, p53 cofactor)
Signalling relations curated in SPIKE. Organism: Homo sapiens.

Member of: JMY-EP300 (complex)
Upstream: MDM2 inhibits (-) JMY by ubiquitination [Shmueli 2007, PMID 17386256]
Interacts with: MDM2 (IP) [PMID 17170761]